D-Hexose 6-phosphate (cpd01903) in ModelSEED biochemistry

formula C6H11O9P, charge -2, mass 259.0; SMILES O=P([O-])([O-])OCC1OC(O)C(O)C(O)C1O; InChIKey NBSCHQHZLSJFNQ-UHFFFAOYSA-L

KEGG C02965; MetaCyc D-HEXOSE-6-PHOSPHATE

Formed in:
- ATP + D-Hexose <=> ADP + H+ + D-Hexose 6-phosphate (rxn02042, EC 2.7.1.1)
- ITP + D-Hexose <=> H+ + IDP + D-Hexose 6-phosphate (rxn02043, EC 2.7.1.1)
- dATP + D-Hexose <=> H+ + dADP + D-Hexose 6-phosphate (rxn02044, EC 2.7.1.1)
- ATP + D-Hexoses <=> ADP + H+ + D-Hexose 6-phosphate (rxn19890, EC 2.7.1.1)
- ATP + D-Allose <=> ADP + H+ + D-Hexose 6-phosphate (rxn36734, EC 2.7.1.1)
- ATP + alpha-D-Glucose <=> ADP + H+ + D-Hexose 6-phosphate (rxn36735, EC 2.7.1.1)
- ATP + beta-D-Fructose <=> ADP + H+ + D-Hexose 6-phosphate (rxn36736, EC 2.7.1.1)
- ATP + beta-D-fructopyranose <=> ADP + H+ + D-Hexose 6-phosphate (rxn36737, EC 2.7.1.1)
- ATP + alpha-D-Mannose <=> ADP + H+ + D-Hexose 6-phosphate (rxn36738, EC 2.7.1.1)
- ATP + beta-D-Glucose <=> ADP + H+ + D-Hexose 6-phosphate (rxn36739, EC 2.7.1.1)
- ATP + D-Tagatose <=> ADP + H+ + D-Hexose 6-phosphate (rxn36740, EC 2.7.1.1)
- ATP + alpha-D-Galactose <=> ADP + H+ + D-Hexose 6-phosphate (rxn38879, EC 2.7.1.1)
- ATP + D-Galactose <=> ADP + H+ + D-Hexose 6-phosphate (rxn38880, EC 2.7.1.1)
- ATP + D-Glucose <=> ADP + H+ + D-Hexose 6-phosphate (rxn38881, EC 2.7.1.1)
- ATP + D-Fructose <=> ADP + H+ + D-Hexose 6-phosphate (rxn38882, EC 2.7.1.1)
- ATP + beta D-Galactose <=> ADP + H+ + D-Hexose 6-phosphate (rxn38883, EC 2.7.1.1)
- ATP + MANNOSE <=> ADP + H+ + D-Hexose 6-phosphate (rxn38884, EC 2.7.1.1)